Pathway: malonyl-CoA biosynthesis
Organism: Sulfurovum sp. (strain NBC37-1)

Class: Lipid metabolism

Sub-pathway: malonyl-CoA from acetyl-CoA
Step 1 of 1: Acetyl-coenzyme A carboxylase carboxyl transferase subunit alpha, gene accA (SUN_2164), UniProt A6QC95, EC 2.1.3.15
  N(6)-carboxybiotinyl-L-lysyl-[protein] + acetyl-CoA = N(6)-biotinyl-L-lysyl-[protein] + malonyl-CoA [RHEA:54728]
  Location: Cytoplasm
  Function: Component of the acetyl coenzyme A carboxylase (ACC) complex. First, biotin carboxylase catalyzes the carboxylation of biotin on its carrier protein (BCCP) and then the CO(2) group is transferred by the carboxyltransferase to acetyl-CoA to form malonyl-CoA.
  Evidence for the pathway: by sequence model
